EC 3.1.3.8: 3-phytase (BRENDA) (part 7 of 16)
Reaction: myo-inositol hexakisphosphate + H2O = 1D-myo-inositol 1,2,4,5,6-pentakisphosphate + phosphate

Cao, L.; Wang, W.; Yang, C.; Yang, Y.; Diana, J.; Yakupitiyage, A.; Luo, Z.; Li, D. Application of microbial phytase in fish feed (2007), Enzyme Microb. Technol., 40, 497-507.
Organisms: Aspergillus niger
Substrates and products: myo-inositol hexakisphosphate + H2O -> 1-L-myo-inositol 1,2,4,5,6-pentakisphosphate + myo-inositol-1,2,5,6 tetrakisphosphate + phosphate
pH optimum: 5.5
Temperature optimum: 50 °C
pH stability: 2.5 (Allzyme phytase can keep more than 60% of activity when pH reaches below 2.5); 6.5 (Allzyme phytase can keep more than 60% of activity when pH reaches above 6.5)
Thermal stability: 75 °C (NatuPhos can maintain 75% activity under 75°C for 15 min); 100 °C (heat treatment at 100°C for 10 min results in loss of all phytase activity)
Application: nutrition (improves the nutrient utilization as additives in fish feed)
Names used: 3-phytase; Allzyme phytase (commercial preparation); myo-inositol-hexaphosphate phosphohydrolase; Natuphos (commercial preparation)

van Staden, J.; den Haan, R.; van Zyl, W.H.; Botha, A.; Viljoen-Bloom, M. Phytase activity in Cryptococcus laurentii ABO 510 (2007), FEMS Yeast Res., 7, 442-448.
Organisms: Papiliotrema laurentii, Papiliotrema laurentii ABO 510
Substrates and products: ATP + H2O -> ADP + phosphate (76.67% activity compared to myo-inositol hexakisphosphate) [Papiliotrema laurentii, Papiliotrema laurentii ABO 510]; D-fructose 1,6-diphosphate + H2O -> ? (202.19% activity compared to myo-inositol hexakisphosphate) [Papiliotrema laurentii, Papiliotrema laurentii ABO 510]; D-glucose 1-phosphate + H2O -> D-glucose + phosphate (76.72% activity compared to myo-inositol hexakisphosphate) [Papiliotrema laurentii]; D-glucose 6-phosphate + H2O -> D-glucose + phosphate (73.75% activity compared to myo-inositol hexakisphosphate) [Papiliotrema laurentii, Papiliotrema laurentii ABO 510]; di-sodium phenyl phosphate dihydrate + H2O -> ? (111.85% activity compared to myo-inositol hexakisphosphate) [Papiliotrema laurentii]; myo-inositol hexakisphosphate + H2O -> 1-L-myo-inositol 1,2,4,5,6-pentakisphosphate + myo-inositol-1,2,5,6 tetrakisphosphate + phosphate (preferred substrate, 100% activity) [Papiliotrema laurentii, Papiliotrema laurentii ABO 510]; p-nitrophenyl phosphate + H2O -> p-nitrophenol + phosphate (152.95% activity compared to myo-inositol hexakisphosphate) [Papiliotrema laurentii, Papiliotrema laurentii ABO 510]
Metals and ions: Li+, Na+, K+ and Mg2+ do not significantly affect the phytase activity [Papiliotrema laurentii]
Inhibitors (-): Ag+ (77.12% residual activity at 5 mM) [Papiliotrema laurentii]; Ba2+ (71.95% residual activity at 5 mM) [Papiliotrema laurentii]; Ca2+ (68.64% residual activity at 5 mM) [Papiliotrema laurentii]; Cd2+ (40.54% residual activity at 1 mM) [Papiliotrema laurentii]; Co2+ (76.08% residual activity at 5 mM) [Papiliotrema laurentii]; Cu2+ (14.03% residual activity at 5 mM) [Papiliotrema laurentii]; Fe2+ (41.3% residual activity at 5 mM) [Papiliotrema laurentii]; Hg2+ (31.17% residual activity at 5 mM) [Papiliotrema laurentii]; KH2PO4 (complete inhibition at 0.5 mM) [Papiliotrema laurentii]; Mn2+ (36.01% residual activity at 5 mM) [Papiliotrema laurentii]; myo-inositol hexakisphosphate (completely inhibited by 5 mM myo-inositol hexakisphosphate) [Papiliotrema laurentii]; Ni(2+) (79.25% residual activity at 5 mM) [Papiliotrema laurentii]; phosphate (completely inhibited by 0.5 mM phosphate) [Papiliotrema laurentii]; Zn2+ (27,34% residual activity at 5 mM) [Papiliotrema laurentii]
KM: 0.021 mM for myo-inositol hexakisphosphate (at 62°C, in 50 mM sodium acetate buffer (pH 5)) [Papiliotrema laurentii]; 0.07 mM for ATP (at 62°C, in 50 mM sodium acetate buffer (pH 5)) [Papiliotrema laurentii]; 0.14 mM for D-fructose 1,6-diphosphate (at 62°C, in 50 mM sodium acetate buffer (pH 5)) [Papiliotrema laurentii]; 0.17 mM for di-sodium phenyl phosphate dihydrate (at 62°C, in 50 mM sodium acetate buffer (pH 5)) [Papiliotrema laurentii]; 0.27 mM for D-glucose 6-phosphate (at 62°C, in 50 mM sodium acetate buffer (pH 5)) [Papiliotrema laurentii]; 0.28 mM for D-glucose 1-phosphate (at 62°C, in 50 mM sodium acetate buffer (pH 5)) [Papiliotrema laurentii]; 0.52 mM for p-nitrophenyl phosphate (at 62°C, in 50 mM sodium acetate buffer (pH 5)) [Papiliotrema laurentii]
pH optimum: 5 [Papiliotrema laurentii]
pH range: 2.5-7.5 [Papiliotrema laurentii]
Temperature optimum: 62 °C [Papiliotrema laurentii]
Temperature range: 24-80 °C [Papiliotrema laurentii]
Thermal stability: 4-70 °C (thermostable between 4°C and 70°C) [Papiliotrema laurentii]; 70-90 °C (approximately 40% of the original activity is lost after exposure to 70°C for 180 min, with no residual activity being seen after exposure to 80°C for 60 min or 90°C for 5 min) [Papiliotrema laurentii]
Application: nutrition (may be considered for application as an animal feed additive to assist in the hydrolysis of phytate complexes to improve the bioavailability of phosphorus in plant feedstuff) [Papiliotrema laurentii]

Wang, Y.; Gao, X.; Su, Q.; Wu, W.; An, L. Expression of a heat stable phytase from Aspergillus fumigatus in tobacco (Nicotiana tabacum L. cv. NC89) (2007), Indian J. Biochem. Biophys., 44, 26-30.
Organisms: Aspergillus fumigatus
Substrates and products: myo-inositol hexakisphosphate + H2O -> 1-L-myo-inositol 1,2,4,5,6-pentakisphosphate + myo-inositol-1,2,5,6 tetrakisphosphate + phosphate
Molecular weight: 63000 Da (SDS-PAGE)
pH optimum: 5.5
Temperature optimum: 55 °C
Thermal stability: 90 °C (retains 28.7% of the initial activity after incubation at 90°C for 15 min)
Cloning: expressed in Nicotiana tabacum cultivar NC89 leaves
Names used: tfphyA

Hill, G.M.; Link, J.E.; Rincker, M.J.; Kirkpatrick, D.L.; Gibson, M.L.; Karges, K. Utilization of distillers dried grains with solubles and phytase in sow lactation diets to meet the phosphorus requirement of the sow and reduce fecal phosphorus concentration (2008), J. Anim. Sci., 86, 112-118.
Organisms: Aspergillus niger
Names used: Natuphos commercial preparation

Zhao, D.M.; Wang, M.; Mu, X.J.; Sun, M.L.; Wang, X.Y. Screening, cloning and overexpression of Aspergillus niger phytase (phyA) in Pichia pastoris with favourable characteristics (2007), Lett. Appl. Microbiol., 45, 522-528.
Organisms: Aspergillus niger, Aspergillus niger N-J
Protein: Q6T9Z6 [Aspergillus niger, Aspergillus niger N-J]
Substrates and products: myo-inositol hexakisphosphate + H2O -> 1-L-myo-inositol 1,2,4,5,6-pentakisphosphate + myo-inositol-1,2,5,6 tetrakisphosphate + phosphate [Aspergillus niger, Aspergillus niger N-J]; p-nitrophenyl phosphate + H2O -> p-nitrophenol + phosphate [Aspergillus niger, Aspergillus niger N-J]
KM: 0.196 mM for myo-inositol hexakisphosphate (in 1 M sodium acetate buffer pH 5.5, at 37°C) [Aspergillus niger]; 18.16 mM for p-nitrophenyl phosphate (in 1 M sodium acetate buffer pH 5.5, at 37°C) [Aspergillus niger]
kcat: 1.9 s-1 for p-nitrophenyl phosphate (in 1 M sodium acetate buffer pH 5.5, at 37°C) [Aspergillus niger]; 398 s-1 for myo-inositol hexakisphosphate (in 1 M sodium acetate buffer pH 5.5, at 37°C) [Aspergillus niger]
Specific activity: 503 µmol/min/mg (recombinant enzyme, at 37°C) [Aspergillus niger]
Molecular weight: 49200 Da (calculated molecular weight) [Aspergillus niger]
pH optimum: 2.5 (recombinant enzyme) [Aspergillus niger]; 5.5 (recombinant enzyme) [Aspergillus niger]
Temperature optimum: 55 °C (recombinant enzyme, with 10 min reaction time) [Aspergillus niger]
Thermal stability: 90 °C (retains 70% activity after exposure to 90°C for 5 min and 65% activity after 30 min) [Aspergillus niger]
Cloning: expressed in Pichia pastoris strain GS115 [Aspergillus niger]
Names used: myo-inositol hexaphosphate phosphohydrolase [Aspergillus niger]; PhyA [Aspergillus niger]

Li, X.; Chi, Z.; Liu, Z.; Li, J.; Wang, X.; Hirimuthugoda, N.Y. Purification and characterization of extracellular phytase from a marine yeast Kodamaea ohmeri BG3 (2008), Mar. Biotechnol., 10, 190-197.
Organisms: Kodamaea ohmeri, Kodamaea ohmeri BG3
Substrates and products: myo-inositol hexakisphosphate + H2O -> 1-L-myo-inositol 1,2,4,5,6-pentakisphosphate + myo-inositol-1,2,5,6 tetrakisphosphate + phosphate [Kodamaea ohmeri, Kodamaea ohmeri BG3]
Metals and ions: Ba2+ (19.5% stimulatory effect at 5 mM) [Kodamaea ohmeri]; Ca2+ (10.8% stimulatory effect at 5 mM) [Kodamaea ohmeri]; Co2+ (25.5% stimulatory effect at 5 mM) [Kodamaea ohmeri]; K+ (14.9% stimulatory effect at 5 mM) [Kodamaea ohmeri]; Li+ (17.5% stimulatory effect at 5 mM) [Kodamaea ohmeri]; Mg2+ (21.7% stimulatory effect at 5 mM) [Kodamaea ohmeri]; Mn2+ (17.8% stimulatory effect at 5 mM) [Kodamaea ohmeri]; Na+ (14.8% stimulatory effect at 5 mM) [Kodamaea ohmeri]
Inhibitors (-): Ag+ (49% inhibitory effect at 5 mM) [Kodamaea ohmeri]; Cu2+ (17.5% inhibitory effect at 5 mM) [Kodamaea ohmeri]; Fe2+ (25.7% inhibitory effect at 5 mM) [Kodamaea ohmeri]; Fe3+ (19.4% inhibitory effect at 5 mM) [Kodamaea ohmeri]; Hg2+ (99.2% inhibitory effect at 5 mM) [Kodamaea ohmeri]; iodoacetic acid (6.3% inhibitory effect at 1 mM) [Kodamaea ohmeri]; not inhibited by 1 mM EDTA and 5 mM 1,10-phenanthroline [Kodamaea ohmeri]; phenylglyoxal hydrate (45.3% inhibitory effect at 5 mM) [Kodamaea ohmeri]; phenylmethylsulfonyl fluoride (11.8% inhibitory effect at 10 mM) [Kodamaea ohmeri]; Zn2+ (30.3% inhibitory effect at 5 mM) [Kodamaea ohmeri]
KM: 1.45 mM for myo-inositol hexakisphosphate (5.0 mM myo-inositol hexakisphosphate in 0.2 M sodium acetate, pH 5.0, at 60°C) [Kodamaea ohmeri]
kcat: 0.93 s-1 for myo-inositol hexakisphosphate (5.0 mM myo-inositol hexakisphosphate in 0.2 M sodium acetate, pH 5.0, at 60°C) [Kodamaea ohmeri]
Specific activity: 114.6 µmol/min/mg (supernantant, at 60°C) [Kodamaea ohmeri]; 823.3 µmol/min/mg (after 7.2fold purification, at 60°C) [Kodamaea ohmeri]
Subunits: monomer (1 * 92900, gel filtration) [Kodamaea ohmeri]
Molecular weight: 92900 Da (gel filtration) [Kodamaea ohmeri]; 98200 Da (SDS-PAGE) [Kodamaea ohmeri]
pH optimum: 5 [Kodamaea ohmeri]
Temperature optimum: 65 °C [Kodamaea ohmeri]
pH stability: 3-9 (more than 94.0% of the residual activity is maintained after treatment at pH from 3.0 to 9.0) [Kodamaea ohmeri]
Thermal stability: 60-70 °C (the residual phytase activity still maintains 96.3% of the control after treatment at 60°C for 1 h, the enzyme is inactivated rapidly at temperatures higher than 60°C and is almost inactivated at 70°C within 1 h) [Kodamaea ohmeri]
Purification: ammonium sulfate fractionation, Sephadex G-75 gel filtration, and DEAE Sepharose Fast Flow column chromatography [Kodamaea ohmeri]
Names used: PhyA [Kodamaea ohmeri]

Lung, S.C.; Leung, A.; Kuang, R.; Wang, Y.; Leung, P.; Lim, B.L. Phytase activity in tobacco (Nicotiana tabacum) root exudates is exhibited by a purple acid phosphatase (2008), Phytochemistry, 69, 365-373.
Organisms: Nicotiana tabacum
Substrates and products: 3-phosphoglycerate + H2O -> glycerate + phosphate (168% relative activity compared to myo-inositol hexakisphosphate); ADP + H2O -> AMP + phosphate (206% relative activity compared to myo-inositol hexakisphosphate); AMP + H2O -> adenosine + phosphate (30% relative activity compared to myo-inositol hexakisphosphate); ATP + H2O -> ADP + phosphate (365% relative activity compared to myo-inositol hexakisphosphate); CTP + H2O -> CDP + phosphate (352% relative activity compared to myo-inositol hexakisphosphate); D-fructose 6-phosphate + H2O -> D-fructose + phosphate (75% relative activity compared to myo-inositol hexakisphosphate); D-glucose 1-phosphate + H2O -> D-glucose + phosphate (5% relative activity compared to myo-inositol hexakisphosphate); D-glucose 3-phosphate + H2O -> glucose + phosphate (75% relative activity compared to myo-inositol hexakisphosphate); D-glucose 6-phosphate + H2O -> D-glucose + phosphate (57% relative activity compared to myo-inositol hexakisphosphate); D-ribose 5-phosphate + H2O -> D-ribose + phosphate (75% relative activity compared to myo-inositol hexakisphosphate); dATP + H2O -> dADP + phosphate (338% relative activity compared to myo-inositol hexakisphosphate); dCTP + H2O -> dCDP + phosphate (367% relative activity compared to myo-inositol hexakisphosphate); dGTP + H2O -> dGDP + phosphate (189% relative activity compared to myo-inositol hexakisphosphate); dTTP + H2O -> dTDP + phosphate (389% relative activity compared to myo-inositol hexakisphosphate); GTP + H2O -> GDP + phosphate (271% relative activity compared to myo-inositol hexakisphosphate); L-tyrosine phosphate + H2O -> L-tyrosine + phosphate (142% relative activity compared to myo-inositol hexakisphosphate); myo-inositol hexakisphosphate + H2O -> 1-L-myo-inositol 1,2,4,5,6-pentakisphosphate + myo-inositol-1,2,5,6 tetrakisphosphate + phosphate (100% relative activity); p-nitrophenyl phosphate + H2O -> p-nitrophenol + phosphate (311% relative activity compared to myo-inositol hexakisphosphate); phenyl phosphate + H2O -> phenol + phosphate (188% relative activity compared to myo-inositol hexakisphosphate); phosphoenolpyruvate + H2O -> pyruvate + phosphate (328% relative activity compared to myo-inositol hexakisphosphate); UTP + H2O -> UDP + phosphate (350% relative activity compared to myo-inositol hexakisphosphate)
Inhibitors (-): molybdate (95% inhibition at 0.0625 mM)
KM: 0.0139 mM for myo-inositol hexakisphosphate (in 50 mM NaOAc (pH 5.0) or 100 mM Tris-HCl buffer (pH 8.0), at 37°C); 0.0147 mM for myo-inositol hexakisphosphate (in 50 mM NaOAc (pH 5.0) or 100 mM Tris-HCl buffer (pH 8.0), at 37°C)
kcat: 908 s-1 for myo-inositol hexakisphosphate (in 50 mM NaOAc (pH 5.0) or 100 mM Tris-HCl buffer (pH 8.0), at 37°C); 2056 s-1 for myo-inositol hexakisphosphate (in 50 mM NaOAc (pH 5.0) or 100 mM Tris-HCl buffer (pH 8.0), at 37°C)
Specific activity: 0.744 µmol/min/mg (root exsudate, at 37°C); 361.7 µmol/min/mg (after 486fold purification, at 37°C)
Source tissue: root
Subunits: monomer (1 * 56000, gel filtration)
Molecular weight: 56000 Da (gel filtration); 64000 Da (SDS-PAGE)
Temperature optimum: 45 °C
Temperature range: 3.5-6 °C
pH stability: 6.5 (complete abolishment of enzyme activity at or above pH 6.5)
Thermal stability: 55-60 °C (the enzyme is stable at or below 55°C exhibiting at least 80% of residual activity, and is completely denatured at 60°C or above)
Purification: Mono S column chromatography and Superose 12 HR 10/30 gel filtration

Bilyeu, K.D.; Zeng, P.; Coello, P.; Zhang, Z.J.; Krishnan, H.B.; Bailey, A.; Beuselinck, P.R.; Polacco, J.C. Quantitative conversion of phytate to inorganic phosphorus in soybean seeds expressing a bacterial phytase (2008), Plant Physiol., 146, 468-477.
Organisms: Escherichia coli
Substrates and products: myo-inositol hexakisphosphate + H2O -> 1-L-myo-inositol 1,2,4,5,6-pentakisphosphate + myo-inositol-1,2,5,6 tetrakisphosphate + phosphate
Specific activity: 53.13 µmol/min/mg (recombinant enzyme, at 37°C)
Localisation: periplasm
Cloning: expressed in the cytoplasm of developing cotyledons from Glycine max line CAPPA

Ragon, M.; Neugnot-Roux, V.; Chemardin, P.; Moulin, G.; Boze, H. Molecular gene cloning and overexpression of the phytase from Debaryomyces castellii CBS 2923 (2008), Protein Expr. Purif., 58, 275-283.
Organisms: Debaryomyces castellii, Debaryomyces castellii CBS 2923
Protein: phyt (A2TBB4) [Debaryomyces castellii, Debaryomyces castellii CBS 2923]
Substrates and products: myo-inositol hexakisphosphate + H2O -> 1-L-myo-inositol 1,2,4,5,6-pentakisphosphate + myo-inositol-1,2,5,6 tetrakisphosphate + phosphate [Debaryomyces castellii, Debaryomyces castellii CBS 2923]
KM: 0.24 mM for myo-inositol hexakisphosphate (native enzyme, in 200 mM sodium acetate buffer, 1 mM CaCl2, pH 4.0, at 37°C) [Debaryomyces castellii]; 0.532 mM for myo-inositol hexakisphosphate (recombinant enzyme, in 200 mM sodium acetate buffer, 1 mM CaCl2, pH 4.0, at 37°C) [Debaryomyces castellii]
kcat: 51.2 s-1 for myo-inositol hexakisphosphate (recombinant enzyme, in 200 mM sodium acetate buffer, 1 mM CaCl2, pH 4.0, at 37°C) [Debaryomyces castellii]; 59.2 s-1 for myo-inositol hexakisphosphate (native enzyme, in 200 mM sodium acetate buffer, 1 mM CaCl2, pH 4.0, at 37°C) [Debaryomyces castellii]
Specific activity: 101 µmol/min/mg (crude extract, recombinant enzyme, at 37°C) [Debaryomyces castellii]; 182 µmol/min/mg (after 1.8fold purification, recombinant enzyme, at 37°C) [Debaryomyces castellii]
Post-translational modification: glycoprotein [Debaryomyces castellii]
Molecular weight: 51000 Da (SDS-PAGE, deglycosylated form) [Debaryomyces castellii]; 51200 Da (deduced from amino acid sequence) [Debaryomyces castellii]; 52980 Da (mass spectrometry analysis, deglycosylated form) [Debaryomyces castellii]; 74460 Da (mass spectrometry analysis, glycosylated form) [Debaryomyces castellii]; 77000 Da (SDS-PAGE, glycosylated form) [Debaryomyces castellii]
pH optimum: 4-4.5 [Debaryomyces castellii]
Temperature optimum: 60 °C [Debaryomyces castellii]
Cloning: expressed in Pichia pastoris strain X33 [Debaryomyces castellii]
Purification: ultracentrifugation and HiPrep Phenyl FF column chromatography [Debaryomyces castellii]
Names used: myo-inositol hexakisphosphate 3-phosphohydrolase [Debaryomyces castellii]

Greiner, R.; Farouk, A.E. Purification and characterization of a bacterial phytase whose properties make it exceptionally useful as a feed supplement (2007), Protein J., 26, 467-474.
Organisms: Aspergillus niger
Inhibitors (-): Pepsin (loses 65% of the initial activity in the presence of 3000 units pepsin)
Names used: Natuphos (commercial preparation)

Li, X.; Chi, Z.; Liu, Z.; Yan, K.; Li, H. Phytase production by a marine yeast Kodamea ohmeri BG3 (2008), Appl. Biochem. Biotechnol., 149, 183-193.
Organisms: Kodamaea ohmeri, Kodamaea ohmeri BG3
Localisation: extracellular [Kodamaea ohmeri]
pH optimum: 5 [Kodamaea ohmeri]
Temperature optimum: 65 °C [Kodamaea ohmeri]
Application: synthesis (the optimal medium for phytase production contains oat 10.0 g/l, ammonium sulfate 15.0 g/l, glucose 30 g/l, and NaCl 20.0 g/l, while the optimal cultivation conditions for phytase production are pH 5.0, a temperature of 28°C, and a shaking speed of 170 rpm. Under the optimal conditions, over 557.9 mU/ml of phytase activity is produced within 72 h of fermentation at the shake flask level) [Kodamaea ohmeri]

Noureddini, H.; Dang, J. Degradation of Phytates in Distillers Grains and Corn Gluten Feed by Aspergillus niger Phytase (2008), Appl. Biochem. Biotechnol., 159, 11-23.
Organisms: Aspergillus niger
Protein: the enzyme may be a 3-phytase, EC 3.1.3.8, or a 4-phytase (synonym 6-phytase, EC 3.1.3.26). The product of the hydrolysis of myo-inositol hexakisphosphate to 1D-myo-inositol 1,2,4,5,6-pentakisphosphate (3-phytase) or 1D-myo-inositol 1,2,3,5,6-pentakisphosphate (4-phytase) (i.e. 1L-myo-inositol 1,2,3,4,5-pentakisphosphate if 1L numbering is applied) has not been analyzed. The reaction was monitored by analyzing the released phosphate
Substrates and products: to reduce phytates in dried grains with solubles (DDGS) and corn gluten feed (CGF), a phytase from Aspergillus niger, PhyA, is investigated regarding its capability to catalyze the hydrolysis of phytates in light steep water and whole stillage. Dephosphorylation of phytates in light steep water and whole stillage proceeds via the formation of InsP5, InsP4, InsP3, and InsP2 intermediates with phosphate and InsP1 as the end products. During the process, the amount of phosphate in the substrates is increased from 54% to 66% in the whole stillage, and from 20% to 90% in the light steep water, suggesting to a substantial dephosphorylation of the phytates in the light steep water and whole stillage via PhyA catalyzed hydrolysis. The most effective period of degradation is during the first 2 h for whole stillage and 6 h for light steep water; myo-inositol hexakisphosphate + H2O -> ? + phosphate (The enzyme may be a 3-phytase, EC 3.1.3.8, or a 4-phytase (synonym 6-phytase, EC 3.1.3.26). The product of the hydrolysis of myo-inositol hexakisphosphate to 1D-myo-inositol 1,2,4,5,6-pentakisphosphate (3-phytase) or 1D-myo-inositol 1,2,3,5,6-pentakisphosphate (4-phytase) (i.e. 1L-myo-inositol 1,2,3,4,5-pentakisphosphate if 1L numbering is applied) has not been analyzed. The reaction was monitored by analyzing the released phosphate)
pH optimum: 5.5 (assay at)
Temperature optimum: 45 °C
Names used: 3-phytase; PhyA

Huang, H.; Luo, H.; Wang, Y.; Fu, D.; Shao, N.; Wang, G.; Yang, P.; Yao, B. A novel phytase from Yersinia rohdei with high phytate hydrolysis activity under low pH and strong pepsin conditions (2008), Appl. Microbiol. Biotechnol., 80, 417-426.
Organisms: Yersinia pestis, Yersinia rohdei
Protein: YPO1648 (Q7CIZ7) [Yersinia pestis]; appA (B4X9S4) [Yersinia rohdei]
Substrates and products: myo-inositol hexakisphosphate + H2O -> 1D-myo-inositol 1,2,4,5,6-pentakisphosphate + 1D-myo-inositol-1,2,5,6 tetrakisphosphate + phosphate [Yersinia rohdei, Yersinia pestis]
KM: 0.196 mM for myo-inositol hexakisphosphate (pH 4.5, 37°C) [Yersinia pestis]; 0.206 mM for myo-inositol hexakisphosphate (pH 4.5, 37°C) [Yersinia rohdei]
kcat: 2283 s-1 for myo-inositol hexakisphosphate (pH 4.5, 37°C) [Yersinia pestis]; 2531 s-1 for myo-inositol hexakisphosphate (pH 4.5, 37°C) [Yersinia rohdei]
kcat/KM: 11.6 mM-1 s-1 for myo-inositol hexakisphosphate (pH 4.5, 37°C) [Yersinia pestis]; 12.3 mM-1 s-1 for myo-inositol hexakisphosphate (pH 4.5, 37°C) [Yersinia rohdei]
Specific activity: 2344 µmol/min/mg (pH 4.5, 37°C) [Yersinia pestis]; 2456 µmol/min/mg (pH 4.5, 37°C) [Yersinia rohdei]
Subunits: x * 46000, SDS-PAGE, x * 45200, calculated [Yersinia pestis]; x * 46000, SDS-PAGE, x * 46100, calculated [Yersinia rohdei]
Molecular weight: 45200 Da (x * 46000, SDS-PAGE, x * 45200, calculated) [Yersinia pestis]; 46000 Da (x * 46000, SDS-PAGE, x * 45200, calculated) [Yersinia pestis]; 46000 Da (x * 46000, SDS-PAGE, x * 46100, calculated) [Yersinia rohdei]; 46100 Da (x * 46000, SDS-PAGE, x * 46100, calculated) [Yersinia rohdei]
pH optimum: 4.5 [Yersinia rohdei, Yersinia pestis]
pH range: 2-5.5 [Yersinia pestis]; 2-5.5 (more than 80% of maximum activity) [Yersinia rohdei]
Temperature optimum: 55 °C [Yersinia rohdei, Yersinia pestis]
Thermal stability: 80 °C (2 min, 35% residual activity) [Yersinia pestis]; 80 °C (2 min, 50% residual activity) [Yersinia rohdei]
Cloning: expression in Pichia pastoris [Yersinia rohdei, Yersinia pestis]
Purification: recombinant protein [Yersinia rohdei, Yersinia pestis]
Application: nutrition (use of Yersinia rohdei phytase as an attractive additive to animal feed. Compared with the major commercial phytases from Aspergillus niger, Escherichia coli, and a potential commercial phytase from Yersinia intermedia, the Yersinia rohdei phytase is more resistant to pepsin, retains more activity under gastric conditions, and releases more inorganic phosphorus from soybean meal under simulated gastric conditions) [Yersinia rohdei]
Names used: AppA [Yersinia pestis]

Pires, A.S.; Cabral, M.G.; Fevereiro, P.; Stoger, E.; Abranches, R. High levels of stable phytase accumulate in the culture medium of transgenic Medicago truncatula cell suspension cultures (2008), Biotechnol. J., 3, 916-923.
Organisms: Aspergillus niger
Substrates and products: myo-inositol hexakisphosphate + H2O -> 1D-myo-inositol 1,2,4,5,6-pentakisphosphate + 1D-myo-inositol-1,2,5,6 tetrakisphosphate + phosphate
Specific activity: 870 µmol/min/mg (pH 6.5, 37°C)
Subunits: x * 70000, SDS-PAGE
Molecular weight: 70000 Da (x * 70000, SDS-PAGE)
Cloning: expression in Medicago truncatula
Application: synthesis (expression of phytase in a Medicago truncatula cell suspension line. Recombinant phytase accumulates to at least 25 mg/l and remaines stable along the growth curve, and an enriched fraction with high enzymatic activity is easily obtained)

Promdonkoy, P.; Tang, K.; Sornlake, W.; Harnpicharnchai, P.; Kobayashi, R.S.; Ruanglek, V.; Upathanpreecha, T.; Vesaratchavest, M.; Eurwilaichitr, L.; Tanapongpipat, S. Expression and characterization of Aspergillus thermostable phytases in Pichia pastoris (2009), FEMS Microbiol. Lett., 290, 18-24.
Organisms: Aspergillus japonicus, Aspergillus japonicus BCC18313, Aspergillus niger, Aspergillus niger BCC18081
Protein: phyA (B3VPB2) [Aspergillus japonicus, Aspergillus japonicus BCC18313]; phyA (B3VPB3) [Aspergillus niger, Aspergillus niger BCC18081]
Substrates and products: no substrate: 4-nitrophenyl phosphate, catalytic efficiency is about 0.04 per mM and s [Aspergillus niger, Aspergillus niger BCC18081]; no substrate: 4-nitrophenyl phosphate, catalytic efficiency is about 0.1 per mM and s [Aspergillus japonicus, Aspergillus japonicus BCC18313]; myo-inositol hexakisphosphate disodium salt + H2O -> 1D-myo-inositol 1,2,4,5,6-pentakisphosphate + 1D-myo-inositol-1,2,5,6 tetrakisphosphate + sodium phosphate [Aspergillus japonicus, Aspergillus niger, Aspergillus japonicus BCC18313, Aspergillus niger BCC18081]; myo-inositol hexakisphosphate sodium salt + H2O -> 1D-myo-inositol 1,2,4,5,6-pentakisphosphate + 1D-myo-inositol-1,2,5,6 tetrakisphosphate + sodium phosphate [Aspergillus japonicus, Aspergillus niger, Aspergillus japonicus BCC18313, Aspergillus niger BCC18081]
KM: 0.08 mM for myo-inositol hexakisphosphate sodium salt (pH 5.5, 50°C) [Aspergillus japonicus]; 0.14 mM for myo-inositol hexakisphosphate disodium salt (pH 5.5, 50°C) [Aspergillus japonicus]; 0.15 mM for myo-inositol hexakisphosphate disodium salt (pH 5.5, 50°C) [Aspergillus niger]; 0.16 mM for myo-inositol hexakisphosphate sodium salt (pH 5.5, 50°C) [Aspergillus niger]
kcat: 231 s-1 for myo-inositol hexakisphosphate disodium salt (pH 5.5, 50°C) [Aspergillus japonicus]; 253 s-1 for myo-inositol hexakisphosphate sodium salt (pH 5.5, 50°C) [Aspergillus niger]; 279 s-1 for myo-inositol hexakisphosphate sodium salt (pH 5.5, 50°C) [Aspergillus japonicus]; 281 s-1 for myo-inositol hexakisphosphate disodium salt (pH 5.5, 50°C) [Aspergillus niger]
kcat/KM: 1584 mM-1 s-1 for myo-inositol hexakisphosphate sodium salt (pH 5.5, 50°C) [Aspergillus niger]; 1651 mM-1 s-1 for myo-inositol hexakisphosphate disodium salt (pH 5.5, 50°C) [Aspergillus japonicus]; 1874 mM-1 s-1 for myo-inositol hexakisphosphate disodium salt (pH 5.5, 50°C) [Aspergillus niger]; 3491 mM-1 s-1 for myo-inositol hexakisphosphate sodium salt (pH 5.5, 50°C) [Aspergillus japonicus]
Localisation: extracellular (recombinant protein, expressed in Pichia pastoris) [Aspergillus japonicus, Aspergillus niger]
pH optimum: 5.5 [Aspergillus japonicus, Aspergillus niger]
Temperature optimum: 50 °C [Aspergillus japonicus, Aspergillus niger]
pH stability: 2-8 [Aspergillus japonicus, Aspergillus niger]
Thermal stability: 100 °C (10 min, more than 50% of iniital activity) [Aspergillus japonicus, Aspergillus niger]
Stability: enzyme is resistant to pepsin [Aspergillus japonicus, Aspergillus niger]
Cloning: expression in Pichia pastoris [Aspergillus japonicus, Aspergillus niger]
Application: nutrition (enzyme is at least as efficient as commercial phytase for hydrolyzing phytate in corn-based animal feed) [Aspergillus japonicus, Aspergillus niger]
Names used: PhyA [Aspergillus japonicus, Aspergillus niger]

Pavlova, K.; Gargova, S.; Hristozova, T.; Tankova, Z. Phytase from antarctic yeast strain Cryptococcus laurentii AL27 (2008), Folia Microbiol. (Praha), 53, 29-34.
Organisms: Papiliotrema laurentii, Papiliotrema laurentii AL27
Substrates and products: myo-inositol hexakisphosphate + H2O -> 1D-myo-inositol 1,2,4,5,6-pentakisphosphate + 1D-myo-inositol-1,2,5,6 tetrakisphosphate + phosphate [Papiliotrema laurentii, Papiliotrema laurentii AL27]
KM: 0.98 mM for myo-inositol hexakisphosphate [Papiliotrema laurentii]
pH range: 2.5-5.5 [Papiliotrema laurentii]
Temperature optimum: 40 °C [Papiliotrema laurentii]

Ebrahimnezhad, Y.; Shivazad, M.; Taherkhani, R.; Nazeradl, K. Effects of ethylenediaminetetraacetic acid on phytate phosphorus utilization and efficiency of microbial phytase in broiler chicks (2008), J. Anim. Physiol. Anim. Nutr. (Berl.), 92, 168-172.
Organisms: Aspergillus niger
Protein: the enzyme may be a 3-phytase, EC 3.1.3.8, or a 4-phytase (synonym 6-phytase, EC 3.1.3.26). The product of the hydrolysis of myo-inositol hexakisphosphate to 1D-myo-inositol 1,2,4,5,6-pentakisphosphate (3-phytase) or 1D-myo-inositol 1,2,3,5,6-pentakisphosphate (4-phytase) (i.e. 1L-myo-inositol 1,2,3,4,5-pentakisphosphate if 1L numbering is applied) has not been analyzed. The reaction was monitored by analyzing the released phosphate
Application: biotechnology (to evaluate the ability of EDTA to improve phytate P utilization and the possible synergistic effect between EDTA and microbial phytase an experiment is conducted using 360 Ross 308 broiler chicks. The experiment is carried out using a completely randomized design. Four replicate of 15 chicks per each are fed dietary treatments. Phytase supplementation of P-deficient diets significantly improves weight gain and feed efficiency, but it has no effect on feed consumption. Microbial phytase supplementation significantly decreases alkaline phosphatase concentration. Results obtained suggest no synergistic effect between phytase and EDTA in broiler chicks)
Names used: 3'-phytase; microbial phytase; Natuphos

Rao, D.E.; Rao, K.V.; Reddy, V.D. Cloning and expression of Bacillus phytase gene (phy) in Escherichia coli and recovery of active enzyme from the inclusion bodies (2008), J. Appl. Microbiol., 105, 1128-1137.
Organisms: Bacillus sp. (in: Bacteria), Bacillus sp. (in: Bacteria) DECSR1
Protein: A5A5J1 [Bacillus sp. (in: Bacteria), Bacillus sp. (in: Bacteria) DECSR1]
Substrates and products: myo-inositol hexakisphosphate + H2O -> 1D-myo-inositol 1,2,4,5,6-pentakisphosphate + 1D-myo-inositol-1,2,5,6 tetrakisphosphate + phosphate [Bacillus sp. (in: Bacteria), Bacillus sp. (in: Bacteria) DECSR1]
Metals and ions: Ca2+ (required both for refolding and activity) [Bacillus sp. (in: Bacteria)]; enzyme refolded in presence of Cu2+, Fe2+, Mg2+, Co2+, Zn2+ or Mn2+, fails to show any enzyme activity even in the presence of Ca2+ in the reaction mix [Bacillus sp. (in: Bacteria)]
Inhibitors (-): EDTA [Bacillus sp. (in: Bacteria)]
KM: 0.39 mM for myo-inositol hexakisphosphate (37°C, pH 7.0) [Bacillus sp. (in: Bacteria)]
Specific activity: 16 µmol/min/mg (37°C, pH 7.0) [Bacillus sp. (in: Bacteria)]
Subunits: x * 40000, SDS-PAGE [Bacillus sp. (in: Bacteria)]
Molecular weight: 40000 Da (x * 40000, SDS-PAGE) [Bacillus sp. (in: Bacteria)]
pH optimum: 7 [Bacillus sp. (in: Bacteria)]
pH range: 5-8 [Bacillus sp. (in: Bacteria)]
Temperature optimum: 55 °C [Bacillus sp. (in: Bacteria)]
Temperature range: 25-70 °C [Bacillus sp. (in: Bacteria)]
Cloning: expression in Escherichia coli [Bacillus sp. (in: Bacteria)]
Purification: recombinant protein, from inclusion bodies [Bacillus sp. (in: Bacteria)]
Renaturation: Ca2+ is required for refolding. Enzyme refolded in the presence of one of the divalent cations, Cu2+, Fe2+, Mg2+, Co2+, Zn2+ or Mn2+, fails to show any enzyme activity even in the presence of Ca2+ in the reaction mix [Bacillus sp. (in: Bacteria)]

Gunashree, B.S.; Venkateswaran, G. Effect of different cultural conditions for phytase production by Aspergillus niger CFR 335 in submerged and solid-state fermentations (2008), J. Ind. Microbiol. Biotechnol., 35, 1587-1596.
Organisms: Aspergillus niger
Protein: the enzyme may be a 3-phytase, EC 3.1.3.8, or a 4-phytase (synonym 6-phytase, EC 3.1.3.26). The product of the hydrolysis of myo-inositol hexakisphosphate to 1D-myo-inositol 1,2,4,5,6-pentakisphosphate (3-phytase) or 1D-myo-inositol 1,2,3,5,6-pentakisphosphate (4-phytase) (i.e. 1L-myo-inositol 1,2,3,4,5-pentakisphosphate if 1L numbering is applied) has not been analyzed. The reaction was monitored by analyzing the released phosphate
Substrates and products: myo-inositol hexakisphosphate + H2O -> ? + phosphate (The enzyme may be a 3-phytase, EC 3.1.3.8, or a 4-phytase (synonym 6-phytase, EC 3.1.3.26). The product of the hydrolysis of myo-inositol hexakisphosphate to 1D-myo-inositol 1,2,4,5,6-pentakisphosphate (3-phytase) or 1D-myo-inositol 1,2,3,5,6-pentakisphosphate (4-phytase) (i.e. 1L-myo-inositol 1,2,3,4,5-pentakisphosphate if 1L numbering is applied) has not been analyzed. The reaction was monitored by analyzing the released phosphate)
pH optimum: 4.5 (assay at)
Temperature optimum: 40 °C (assay at)
Purification: a 1.5fold higher enzyme yield in the presence of sucrose in both submerged and solid-state fermentations, while peptone is found to be a favorable nitrogen source for submerged fermentations. NaH2PO4 favors 34% higher enzyme yield than the control, which is followed by 19% higher activity in KH2PO4 in solid-state fermentation at 0.015% w/v. The addition of Tween-20 in submerged fermentations shows a maximum yield of 12.6 U/ml while, SDS suppresses the growth of the fungus. None of the surfactants favors the enzyme yield in solid-state fermentation. CaCl2 is extensively efficient in stimulating more than 55% higher phytase production in submerged fermentation at 0.01% v/v. In solid-state fermentation, none of the metal salts stimulates phytase production
Names used: phytase